Organism: Bacillus subtilis 168
Source: SubtiWiki functional category

Genes and their functions:
- exoA (BSU_40880): repair of oxidative DNA damage in spores
   product: apurinic/apyrimidinic endonuclease
   reaction: Exonucleolytic cleavage in the 3'- to 5'-direction to yield nucleoside 5'-phosphates (according to UniProt); binds to 8-oxoG, abasic, and RNA base DNA lesions [PMID 37250769]
   localization: cytoplasm (according to Swiss-Prot)
- nfo (BSU_25130): repair of oxidative DNA damage in spores
   product: type IV apurinic/apyrimidinic endonuclease
   reaction: Endonucleolytic cleavage to 5'-phosphooligonucleotide end-products (according to UniProt); binds to 8-oxoG, abasic, and RNA base DNA lesions [PMID 37250769]
- nth (BSU_22340): DNA repair
   product: endonuclease III
   reaction: The C-O-P bond 3' to the apurinic or apyrimidinic site in DNA is broken by a beta-elimination reaction, leaving a 3'-terminal unsaturated sugar and a product with a terminal 5'-phosphate (according to UniProt)
   cofactors: Fe-S cluster [PMID 29292548]
   effectors: activity is stimulated by untwisting of the DNA (by dnaD, hbs, or yonN) [PMID 21954439]

The category is: A/P endonucleases

Parent categories: Information processing > Genetics > DNA repair/ recombination
